Relations of Homo sapiens LINC00895 in Comparative Toxicogenomics Database, through Pathway Commons

LINC00895 is affected by 4,4'-sulfonyldiphenol [PMID 31601247]; benzo[a]pyrene [PMID 27901495].